# Oxygen (JP18/USP)
KEGG drug D00003

[Properties]
* Formula: O2
* Exact mass: 31.9898
* Mol weight: 32.00

[Efficacy]
* Medical gases

[Products]
* CARBON DIOXIDE OXYGEN MIXTURE 5/95 (AGL Inhalation Therapy), MEDICAL AIR (Norco), MEDICAL OXYGEN COMPRESSED (MMC - Dickinson Home Medical Equipment), OXYGEN (- INDUSTRIAL WELDING SUPPLY CO. OF HARVEY), OXYGEN (A & E Mill & Welding Supply Company), OXYGEN (A&B Welding Supply), OXYGEN (A-OX Welding Supply), OXYGEN (ABSOLUTE AIR LLC), OXYGEN (ACUTE CARE GAS LLC), OXYGEN (ADF Welding & Medical), OXYGEN (AGL Inhalation Therapy), OXYGEN (AGP LLC), OXYGEN (ALLIED GASES AND WELDING SUPPLIES), OXYGEN (AMERICAN MEDICAL GAS RESOURCES LLC), OXYGEN (AMO Medical Oxygen), OXYGEN (AMO Medical Oxygen), OXYGEN (ANALGESIC SERVICES), OXYGEN (Advantage Respiratory Services), OXYGEN (Aero All Gas Company), OXYGEN (Air Liquide Large Industries U.S. LP), OXYGEN (Air Products and Chemicals), OXYGEN (Air Source Industries), OXYGEN (Airgas USA), OXYGEN (Airtec Gases), OXYGEN (Airweld), OXYGEN (Albright Welding Supply), OXYGEN (Ali-Rob), OXYGEN (All Gas & Welding Supplies), OXYGEN (All Gas & Welding Supplies), OXYGEN (American Compressed Gases), OXYGEN (American Welding & Gas), OXYGEN (Andy-Oxy), OXYGEN (Arcet Equipment Company dba Arc3 Gases North), OXYGEN (Arkansas Welding Supply), OXYGEN (Aspen Air U.S.), OXYGEN (Atlas Welding Supply Company), OXYGEN (Atlas Welding Supply), OXYGEN (B & J WELDING SUPPLY), OXYGEN (B & J Welding Supply), OXYGEN (BUCKEYE WELDING SUPPLY COMPANY), OXYGEN (Badger Welding Supplies), OXYGEN (Baker's Gas & Welding Supplies), OXYGEN (Bickett Machine and Supply), OXYGEN (Bill Munn Supply), OXYGEN (Biomedics Systems), OXYGEN (Bradshaw's Industrial Supply), OXYGEN (Bronx Welding Supply), OXYGEN (Butler Gas Products Company), OXYGEN (C&C Oxygen Company), OXYGEN (CEE-KAY SUPPLY), OXYGEN (CONROE WELDING SUPPLY), OXYGEN (CRYOGENIC SOLUTIONS LLC), OXYGEN (California Tool and Welding Supply), OXYGEN (Carepro Health Risk Management), OXYGEN (Central Welding Supply Company), OXYGEN (Central-McGowan), OXYGEN (Clinical 1 Home Medical), OXYGEN (Clovis Equipment & Supply Company), OXYGEN (Corrigan Propane LLC dba Blue Water Industrial Products), OXYGEN (County Welding Supply), OXYGEN (Crumpton Welding Supply & Equipment), OXYGEN (DJB Gas Services), OXYGEN (Dale Oxygen And Acetylene Service), OXYGEN (Delille Oxygen Company), OXYGEN (Depke Welding Supplies), OXYGEN (DuPuy Oxygen & Supply Company), OXYGEN (EUGENE WELDERS SUPPLY), OXYGEN (Earlbeck Welding Supplies), OXYGEN (Eastern Welding Supply), OXYGEN (Eureka Oxygen Company), OXYGEN (FULLERTON WELDING SUPPLY), OXYGEN (Fresno Oxygen & Welding Suppliers), OXYGEN (GIBBS WELDING SUPPLY), OXYGEN (Gallup Welders Supply), OXYGEN (Gas and Supply Carolinas), OXYGEN (Gas and Supply), OXYGEN (Geer Gas Corporation), OXYGEN (Gemstone Gas), OXYGEN (General Air Service & Supply), OXYGEN (General Cryogenic Technologies LLC), OXYGEN (General Distributing), OXYGEN (General Welding Supply Corp.), OXYGEN (Gilmore Liquid Air), OXYGEN (Greene Respiratory Services), OXYGEN (Greenville Truck and Welding Supplies LLC), OXYGEN (Gulf Coast Gas & Equipment), OXYGEN (HARTMAN BROTHERS), OXYGEN (HELGET), OXYGEN (HOWARDS MEDICAL LLC), OXYGEN (Haun Specialty Gases), OXYGEN (Haun Welding Supply), OXYGEN (Helget Gas Products), OXYGEN (Holston Gases), OXYGEN (Huber Supply), OXYGEN (Humphries), OXYGEN (ILMO Products Company), OXYGEN (IWS Gas and Supply of Texas), OXYGEN (Indian River Oxygen), OXYGEN (Indiana Oxygen Company), OXYGEN (Industrial Welding & Tool Supply), OXYGEN (Ineos Pigments ASU LLC), OXYGEN (Institutional Care Pharmacy), OXYGEN (Island Supply Welding), OXYGEN (J & M CYLINDER GASES), OXYGEN (JW Welding Supplies & Tools), OXYGEN (Jackson Welding Supply), OXYGEN (James Oxygen and Supply Company), OXYGEN (James Supplies), OXYGEN (Jayco Industrial Supply), OXYGEN (Jernigan Healthcare), OXYGEN (Johnson Drug Company), OXYGEN (KENRIC INC dba Trinity Medical Supplies), OXYGEN (Keen Compressed Gas), OXYGEN (Kent Welding Supply), OXYGEN (Lampton Welding Supply Company), OXYGEN (Life Supply Corp), OXYGEN (Linde Canada), OXYGEN (Linde Gas & Equipment), OXYGEN (Linde), OXYGEN (Logan Health), OXYGEN (MAVERICK OXYGEN & RESPIRATORY EQUIPMENT), OXYGEN (MEDICAL-TECHNICAL GASES), OXYGEN (MID-SOUTH WELDING SUPPLY), OXYGEN (MITCHELL WELDING SUPPLY), OXYGEN (Machine & Welding Supply Company dba Arc3 Gases South), OXYGEN (Mada Medical Products), OXYGEN (Maine Oxy-Acetylene Supply Company), OXYGEN (Matheson Tri-Gas), OXYGEN (Medcyl Operations), OXYGEN (Medical Comfort Systems), OXYGEN (Messer Canada), OXYGEN (Messer Gas Puerto Rico), OXYGEN (Messer LLC), OXYGEN (Metro Welding Supply Corporation), OXYGEN (Minneapolis Oxygen Company), OXYGEN (Mississippi Welders Supply Company), OXYGEN (Modern Supply Company), OXYGEN (Mountain Aire Medical Supply), OXYGEN (New Bedford Welding Supply), OXYGEN (NexAir), OXYGEN (Noble Gas Solutions), OXYGEN (Norco), OXYGEN (O.E. Meyer Company), OXYGEN (Oxarc), OXYGEN (Oz Arc/gas Equipment & Supply), OXYGEN (PURITY CYLINDER GASES), OXYGEN (Plains Welding Supply), OXYGEN (Quality Air Products), OXYGEN (ROBINSON`S INDUSTRIAL GAS & EQUIPMENT CORP.), OXYGEN (RTA Pediatric Care), OXYGEN (Raimy Corporation), OXYGEN (Raimy Corporation), OXYGEN (Red Ball Oxygen), OXYGEN (Regional Home Care), OXYGEN (Reliance Bottle Gas Company Inc. dba Reliance Oxygen & Equipment), OXYGEN (Respiratory Care Partners), OXYGEN (Richmond Oxygen Company), OXYGEN (Roberts Oxygen Company), OXYGEN (Roberts Oxygen Company), OXYGEN (Roberts Oxygen Company), OXYGEN (Rotech Healthcare), OXYGEN (S. J. Smith), OXYGEN (SOUTHERN GAS AND SUPPLY), OXYGEN (SYOXSA), OXYGEN (Seaboard Welding Supply), OXYGEN (Shaw Oxygen Company), OXYGEN (Smith's Drugs fo Forest City), OXYGEN (South Jersey Welding Supply), OXYGEN (Southern Gas and Supply LLC), OXYGEN (Southern Gas and Supply of Mississippi), OXYGEN (Spectrum Gas Products), OXYGEN (Strate Welding Supply), OXYGEN (Strate Welding Supply), OXYGEN (Super Gas), OXYGEN (Superior Oxygen & Medical Equipment), OXYGEN (Superior Welding Supply), OXYGEN (Support Medical Systems), OXYGEN (T & C Flynn's Pharmacy), OXYGEN (T J Nowak Supply), OXYGEN (T.W. Smith Corp.), OXYGEN (TIMS SOUTH TEXAS LLC), OXYGEN (TULSA GAS & GEAR), OXYGEN (Technical Gas Products), OXYGEN (Terry Supply Company), OXYGEN (Thompson Brothers Supplies), OXYGEN (Thumb Welding Supplies), OXYGEN (Toll Company), OXYGEN (Triweld Industries), OXYGEN (UCG Georgia), OXYGEN (United States Cylinder Gas Corporation), OXYGEN (United States Welding), OXYGEN (Victor Welding Supply Company), OXYGEN (VirtAir), OXYGEN (Volunteer Welding Supply), OXYGEN (WELDERS SUPPLY COMPANY OF LOUISVILLE), OXYGEN (WELSCO), OXYGEN (WEST PENN LACO), OXYGEN (Welders Supply Company), OXYGEN (Wesco Gas & Welding Supply), OXYGEN (Westair Gases & Equipment), OXYGEN (Wilson Products Compressed Gas), OXYGEN (Young Welding Supply), OXYGEN (Youngstown Oxygen & Welding Supply), OXYGEN COMPRESSED (A + OXYGEN & D.M.E.), OXYGEN HELIUM MIXTURE 20/80 (AGL Inhalation Therapy), OXYGEN HELIUM MIXTURE 30/70 (AGL Inhalation Therapy), OXYGEN REFRIGERATED LIQUID (Elliot Hospital of the City of Manchester DBA: Home Medical Equipment and Infusion Services of Manchester & Southern N.H.), OXYGEN, COMPRESSED U.S.P. (Techgas), OXYGEN, REFRIGERATED (AIRGAS USA)

[Classification]
* Anatomical Therapeutic Chemical (ATC) classification > V VARIOUS > V03 ALL OTHER THERAPEUTIC PRODUCTS > V03A ALL OTHER THERAPEUTIC PRODUCTS > V03AN Medical gases > V03AN01 Oxygen
* Therapeutic category of drugs in Japan > 7  Agents not mainly for therapeutic purpose > 79  Other agents not mainly for therapeutic purpose > 799  Miscellaneous > 7990  Miscellaneous
* Drugs listed in the Japanese Pharmacopoeia > Chemicals

[Comment]
* Same as: C00007
* Therapeutic category: 7990
* ATC code: V03AN01
* Chemical structure group: DG01164
* Product (DG01164): D00003<JP/US>

[Cross-references]
* CAS: 7782-44-7
* PubChem: 7847071
* ChEBI: 15379
* PDB-CCD: OXY[PDBj]
* LigandBox: D00003
* NIKKAJI: J44.420K
